Reaction: Salicylate <-> Salicylate (SABIO-RK)

Rattus norvegicus: enzyme, Slc22a7 (Q5RLM2). Source: Functional characterization of rat organic anion transporter 2 in LLC-PK1 cells (PMID 11504818).
  - Salicylate => Salicylate; tissue liver; rate law Michaelis-Menten; recombinant; 37 °C; Vmax 2.35e-08 ± 3.5e-09 mol s^-1 g^-1, Km(Salicylate) 8.12e-05 ± 1.9e-05 M
  - Salicylate => Salicylate; tissue liver; inhibited by Indocyanine green; rate law Competitive inhibition; recombinant; 37 °C; Ki(Indocyanine green) 1.15e-06 ± 1.8e-07 M
  - Salicylate => Salicylate; tissue liver; inhibited by Ketoprofen; rate law Competitive inhibition; recombinant; 37 °C; Ki(Ketoprofen) 1.84e-06 ± 1.84e-06 M
  - Salicylate => Salicylate; tissue liver; inhibited by Glyburide; rate law Competitive inhibition; recombinant; 37 °C; Ki(Glyburide) 1.23e-05 ± 2.1e-06 M
  - Salicylate => Salicylate; tissue liver; inhibited by Diclofenac; rate law Competitive inhibition; recombinant; 37 °C; Ki(Diclofenac) 4.93e-05 ± 1e-05 M
  - Salicylate => Salicylate; tissue liver; inhibited by Benzoate; rate law Competitive inhibition; recombinant; 37 °C; Ki(Benzoate) 8.69e-05 ± 1.27e-05 M
  - Salicylate => Salicylate; tissue liver; inhibited by Verapamil; rate law Competitive inhibition; recombinant; 37 °C; Ki(Verapamil) 0.000142 ± 5.9e-05 M
  - Salicylate => Salicylate; tissue liver; inhibited by Ibuprofen; rate law Competitive inhibition; recombinant; 37 °C; Ki(Ibuprofen) 0.000155 ± 2.3e-05 M
  - Salicylate => Salicylate; tissue liver; inhibited by Tolbutamide; rate law Competitive inhibition; recombinant; 37 °C; Ki(Tolbutamide) 0.000176 ± 3.2e-05 M